Biosynthesis of secondary metabolites (SABIO-RK pathway) (part 3 of 7)

396. ATP + H2O + L-Aspartate + L-Glutamine <-> L-Asparagine + L-Glutamate + Diphosphate + AMP
397. L-Glutamine + Chorismate <-> Pyruvate + L-Glutamate + Anthranilate
   anthranilate synthase (EC 4.1.3.27): Arabidopsis thaliana ASA1 (P32068), ASB1 (Q42565); Catharanthus roseus asa (Q9AW95); Escherichia coli trpE (P00895), trpGD (P00904); Pseudomonas putida trpE (P20579), pabA (Q88QR8); Saccharomyces cerevisiae TRP2 (P00899), TRP3 (P00937); Salmonella typhimurium trpE (P00898), trpGD (P00905)
   inhibitors (-): Iodoacetic acid; L-Tryptophan; Tryptophan
   cofactors: Mg2+
398. ATP + H2O + L-Glutamine + 5'-Phosphoribosyl-N-formylglycinamide <-> ADP + Phosphate + L-Glutamate + 2-(Formamido)-N1-(5'-phosphoribosyl)acetamidine
   phosphoribosylformylglycinamidine synthase (EC 6.3.5.3): Escherichia coli purL (P15254)
   inhibitors (-): L-Albizziine; beta,gamma-Methylene ATP
399. ATP + Coenzyme A + Anthranilate <-> Diphosphate + AMP + Anthranilyl-CoA
400. S-Adenosyl-L-methionine + Anthranilate <-> S-Adenosyl-L-homocysteine + N-Methylanthranilate
401. Glycerone phosphate + L-Aspartate 4-semialdehyde <-> 2-Amino-4,5-dihydroxy-6-one-heptanoate-7-phosphate
   Aldehyde-lyases (EC 4.1.2): Streptomyces griseus griI (A0JC77)
402. Phosphate + NADP+ + L-Aspartate 4-semialdehyde <-> H+ + NADPH + 4-Phospho-L-aspartate
   aspartate-semialdehyde dehydrogenase (EC 1.2.1.11): Arabidopsis thaliana; Bacillus subtilis; Escherichia coli asd (P0A9Q9); Haemophilus influenzae asd (P44801); Methanocaldococcus jannaschii; Mycobacterium tuberculosis asd (P9WNX5); Pseudomonas aeruginosa asd (Q51344); Vibrio cholerae asd2 (P23247), asd1 (Q9KQG2)
403. H2O + O-Phospho-L-homoserine <-> Phosphate + L-Threonine
   threonine synthase (EC 4.2.3.1): Arabidopsis thaliana TS1 (Q9S7B5); Beta vulgaris; Escherichia coli thrC (P00934)
   activators (+): 5'-Amino-5'-deoxyadenosine; 5'-Deoxy-5'-(methylthio)adenosine; S-Adenosyl-L-ethionine; S-Adenosyl-L-methionine; Sinefungin
   inhibitors (-): (E)-2-Amino-5-phosphono-3-pentenoic acid; (E)-2-Amino-5-phosphono-4-pentenoic acid; (Z)-2-Amino-5-phosphono-3-pentenoic acid; 2-Amino-3-[(phosphonomethyl)amino]propanoic acid; AMP; Cysteine; L-2,3-Methanohomoserine phosphate; L-2-Amino-3-[(phosphonomethyl)thio]propanoic acid; O-Phospho-4-hydroxy-L-threonine
   cofactors: Pyridoxal phosphate
404. L-Cysteine + O-Succinyl-L-homoserine <-> Succinate + L-Cystathionine
   cystathionine gamma-synthase (EC 2.5.1.48): Escherichia coli metB (P00935); Spinacia oleracea Q7M1J3
405. L-Serine + Phosphatidylethanolamine <-> Ethanolamine + Phosphatidylserine
406. S-Adenosyl-L-methionine + Phosphatidylethanolamine <-> S-Adenosyl-L-homocysteine + Phosphatidyl-N-methylethanolamine
   phosphatidylethanolamine N-methyltransferase (EC 2.1.1.17): Ricinus communis
407. H2O + Phosphatidylethanolamine <-> Ethanolamine + 1,2-Diacyl-sn-glycerol 3-phosphate
408. H2O + Phosphatidylethanolamine <-> Ethanolamine phosphate + 1,2-Diacyl-sn-glycerol
   phospholipase C (EC 3.1.4.3): Bacillus cereus plc (P09598)
   cofactors: Zn2+
409. UDPglucose + Zeatin <-> UDP + O-beta-D-Glucosylzeatin
410. O-Acetyl-L-serine + Zeatin <-> Acetate + Lupinate
411. UDP-D-glucose + Zeatin <-> UDP + O-beta-D-Glucosylzeatin
   trans-zeatin O-beta-D-glucosyltransferase (EC 2.4.1.203): Phaseolus lunatus ZOG1 (Q9ZSK5)
   cofactors: ATP; Magnesium chloride
412. L-Glutamate + 3,6-Dideoxy-3-oxo-dTDP-D-glucose <-> 2-Oxoglutarate + dTDP-3-amino-3,6-dideoxy-D-glucose
413. ATP + L-Glutamate <-> ADP + L-Glutamyl 5-phosphate
   glutamate 5-kinase (EC 2.7.2.11): Escherichia coli proB (P0A7B5); Leishmania donovani G5K (A0A0R6Y3I5); Vigna aconitifolia P32296
   inhibitors (-): 3,4-Dehydro-L-proline; 3,4-Dehydroproline; ADP; AMP; D-Fructose 6-phosphate; L-4-Thioproline; L-Azetidine 2-carboxylic acid; L-Proline; Proline
   cofactors: Mg2+
414. 2 L-Glutamate + NADP+ <-> H+ + L-Glutamine + NADPH + 2-Oxoglutarate
   glutamate synthase (NADPH) (EC 1.4.1.13): Bacillus subtilis gltB (O34399), gltA (P39812); Escherichia coli gltB (P09831), gltD (P09832)
   inhibitors (-): NAD+
415. NAD+ + 2 L-Glutamate <-> NADH + H+ + L-Glutamine + 2-Oxoglutarate
   glutamate synthase (NADH) (EC 1.4.1.14): Bacillus subtilis gltB (O34399), gltA (P39812); Saccharomyces cerevisiae GLT1 (Q12680)
416. L-Glutamate + Acetyl-CoA <-> Coenzyme A + N-Acetyl-L-glutamate
   carbamoyl-phosphate synthase (ammonia) (EC 6.3.4.16): Mus musculus Cps1 (Q8C196)
   amino-acid N-acetyltransferase (EC 2.3.1.1): Escherichia coli argA (P0A6C5); Geobacillus stearothermophilus argJ (Q07908); Mycobacterium tuberculosis argA (O33289); Rattus norvegicus; Thermotoga neapolitana argJ (Q9Z4S1)
   phosphinothricin acetyltransferase (EC 2.3.1.183): Streptomyces hygroscopicus bar (P16426)
   activators (+): Arginine; L-Arginine
417. H2O + L-Glutamate + 2,3,4,5-Tetrahydrodipicolinate <-> 2-Oxoglutarate + LL-2,6-Diaminoheptanedioate
   LL-diaminopimelate aminotransferase (EC 2.6.1.83): Arabidopsis thaliana DAP (Q93ZN9); Candidatus protochlamydia amoebophila dapL (Q6MDE0); Chlamydia trachomatis dapL (O84395); Desulfitobacterium hafniense dapL (Q18T09); Leptospira interrogans dapL (Q72NJ3); Methanothermobacter thermautotrophicus; Moorella thermoacetica
418. H+ + NADPH + O2 + Senecionine <-> H2O + NADP+ + Senecionine N-oxide
419. H2O + NADP+ + L-2-Aminoadipate 6-semialdehyde <-> H+ + NADPH + L-2-Aminoadipate
   L-aminoadipate-semialdehyde dehydrogenase (EC 1.2.1.31): Saccharomyces cerevisiae LYS2 (P07702), LYS5 (P50113)
   cofactors: Coenzyme A
420. NAD+ + H2O + L-2-Aminoadipate 6-semialdehyde <-> NADH + H+ + L-2-Aminoadipate
   L-aminoadipate-semialdehyde dehydrogenase (EC 1.2.1.31): Homo sapiens ALDH7A1 (P49419)
421. H+ + L-Lysine + NADPH + O2 <-> H2O + NADP+ + N6-Hydroxy-L-lysine
422. L-Lysine <-> CO2 + Cadaverine
   arginine decarboxylase (EC 4.1.1.19): Paramecium bursaria chlorella virus 1 A207R (Q84527)
   lysine decarboxylase (EC 4.1.1.18): Aquifex aeolicus speC (O66940); Bartonella henselae BH12730 (A0A0R4J8C9); Giardia lamblia GL50803_0094582 (A8BFD3); Glycine max; Lupinus polyphyllus; Methanosarcina mazei MM_3185 (Q8PS97); Nitrosomonas europaea speC (Q82VZ0); Pseudomonas aeruginosa speC (Q9HVQ3); Selenomonas ruminantium ldc (O50657); Thermotoga maritima TM_1873 (Q9X2I6); Vibrio vulnificus A0A3Q0KZG4
   ornithine decarboxylase (EC 4.1.1.17): Leishmania donovani P27116; Mus musculus Odc1 (P00860); Nicotiana glutinosa ODC (Q9FPK5); Trypanosoma brucei P07805
   adenosylmethionine decarboxylase (EC 4.1.1.50): Arabidopsis thaliana
   activators (+): Fe2+
   inhibitors (-): Cl-; Eflornithine; alpha-Difluoromethyllysine
   cofactors: Pyridoxal phosphate
423. O2 + 2-Oxoglutarate + Taxifolin <-> H2O + CO2 + Succinate + Quercetin
   flavonol synthase (EC 1.14.20.6): Arabidopsis thaliana FLS1 (Q96330)
   cofactors: Fe2+
424. O2 + 2-Oxoglutarate + Eriodictyol <-> H2O + CO2 + Succinate + Luteolin
425. O2 + 2-Oxoglutarate + Dihydroclavaminic acid <-> 2 H2O + CO2 + Succinate + Clavaminic acid
426. O2 + 2-Oxoglutarate + (+)-Dihydromyricetin <-> H2O + CO2 + Succinate + Myricetin
427. O2 + 2-Oxoglutarate + Deoxyguanidinoproclavaminic acid <-> CO2 + Succinate + Guanidinoproclavaminic acid
428. O2 + 2-Oxoglutarate + Gibberellin A20 <-> CO2 + Succinate + Gibberellin A1
   gibberellin 3beta-dioxygenase (EC 1.14.11.15): Arabidopsis thaliana GA3OX1 (Q39103), GA3OX4 (Q9C971), GA3OX2 (Q9ZT84); Pisum sativum LE (O24648); Triticum aestivum GA3ox2-1 (Q3I411)
   gibberellin 2beta-dioxygenase (EC 1.14.11.13): Pisum sativum GA2OX1 (Q9SQ80)
   inhibitors (-): exo-16,17-dihydro Gibberellin A5
   cofactors: Fe2+; L-Ascorbate
429. NAD+ + Coenzyme A + 2-Oxoglutarate <-> NADH + H+ + CO2 + Succinyl-CoA
   dihydrolipoyl dehydrogenase (EC 1.2.4.2 2.3.1.61 1.8.1.4): Acrididae; Azotobacter vinelandii P18925, sucA (P20707), sucB (P20708); Columba sp.; Corynebacterium glutamicum; Escherichia coli lpdA (P0A9P0), sucA (P0AFG3), sucB (P0AFG6); Fasciola hepatica; Homo sapiens DLD (P09622), DLST (P36957), OGDH (Q02218); Lucilia sericata; Oncorhynchus mykiss; Rattus norvegicus Dlst (Q01205), Ogdh (Q5XI78), Dld (Q6P6R2); Solanum tuberosum P80503, P81895, P81896; Sus scrofa OGDH (F1SSH8), DLD (P09623), DLST (Q9N0F1); Xenopus laevis ogdh (Q6P6Z8)
   dihydrolipoyl dehydrogenase (EC 1.2.4.4 2.3.1.168 1.8.1.4): Homo sapiens; Rattus norvegicus Bckdha (P11960), Bckdhb (P35738), Dld (Q6P6R2), Dbt (Q99PU6)
   oxoglutarate dehydrogenase (succinyl-transferring) (EC 1.2.4.2): Solanum tuberosum P81895; Teladorsagia circumcincta
   activators (+): ADP; Ca2+
   inhibitors (-): 2-Oxobutyrate; 2-Oxoleucine; 3-Methyl-2-oxopentanoate; 3-Oxoglutarate; 4-Methyl-2-oxopentanoate; 4-Methylthio-2-oxobutanoate; ATP; EGTA; Ethylenediaminetetraacetic acid; Fumarate; Glutarate; Glyoxylate; Maleate; Malonate; N-Oxaloglycine; Oxaloacetate; Oxomalonate; Pyridine 2,5-dicarboxylate; Succinate; alpha-Ketovaline
   cofactors: Ca2+; Mg2+; Strontium; Thiamine diphosphate
430. L-Ornithine + 2-Oxoglutarate <-> L-Glutamate + L-Glutamate 5-semialdehyde
   ornithine aminotransferase (EC 2.6.1.13): Homo sapiens OAT (P04181); Rattus norvegicus Oat (P04182)
   acetylornithine transaminase (EC 2.6.1.11): Salmonella typhimurium argD (P40732)
   cofactors: Pyridoxal phosphate
431. O2 + 2-Oxoglutarate + Gibberellin A9 <-> CO2 + Succinate + Gibberellin A51
432. Glycine + 2-Oxoglutarate <-> L-Glutamate + Glyoxylate
   glycine transaminase (EC 2.6.1.4): Arabidopsis thaliana GGAT1 (Q9LR30), GGAT2 (Q9S7E9)
   kynurenine---oxoglutarate transaminase (EC 2.6.1.7): Homo sapiens AADAT (Q8N5Z0)
   cofactors: Pyridoxal phosphate
433. O2 + 2-Oxoglutarate + DIBOA glucoside <-> H2O + CO2 + Succinate + TRIBOA glucoside
   2,4-dihydroxy-1,4-benzoxazin-3-one-glucoside dioxygenase (EC 1.14.11.59): Zea mays BX6 (Q84TC2)
434. O2 + 2-Oxoglutarate + Gibberellin A9 <-> CO2 + Succinate + Gibberellin A4
   gibberellin 3beta-dioxygenase (EC 1.14.11.15): Arabidopsis thaliana GA3OX1 (Q39103), GA3OX2 (Q9ZT84); Pisum sativum LE (O24648); Triticum aestivum GA3ox2-1 (Q3I411)
   cofactors: Fe2+; L-Ascorbate
435. O2 + 2-Oxoglutarate + Eriodictyol <-> CO2 + Succinate + Taxifolin
436. O2 + 2-Oxoglutarate + Dihydrokaempferol <-> H2O + CO2 + Succinate + Kaempferol
437. L-Phenylalanine + 2-Oxoglutarate <-> L-Glutamate + Phenylpyruvate
   histidinol-phosphate transaminase (EC 2.6.1.9): Thermotoga maritima hisC (Q9X0D0); Zymomonas mobilis
   tyrosine transaminase (EC 2.6.1.5): Escherichia coli; Rattus norvegicus Tat (P04694); Trypanosoma cruzi P33447
   branched-chain-amino-acid transaminase (EC 2.6.1.42): Bacillus brevis; Methanococcus aeolicus ilvE (A6UWA0)
   aromatic-amino-acid transaminase (EC 2.6.1.57): Bacillus brevis; Methanococcus aeolicus; Saccharomyces cerevisiae ARO8 (P53090); Thermococcus litoralis OCC_04737 (Q9UWK8), OCC_04335 (Q9UWK9)
   aspartate transaminase (EC 2.6.1.1): Bacillus brevis
   cofactors: Pyridoxal phosphate
438. 2-Oxoglutarate + Isochorismate <-> CO2 + 5-Enolpyruvoyl-6-hydroxy-2-succinyl-cyclohex-3-ene-1-carboxylate
   2-succinyl-5-enolpyruvyl-6-hydroxy-3-cyclohexene-1-carboxylic-acid synthase (EC 2.2.1.9): Bacillus subtilis menD (P23970)
   cofactors: Mg2+
439. O2 + 2-Oxoglutarate + Desacetoxyvindoline <-> CO2 + Succinate + Deacetylvindoline
440. 2-Oxoglutarate + L-2-Aminoadipate <-> L-Glutamate + 2-Oxoadipate
   2-aminoadipate transaminase (EC 2.6.1.39): Homo sapiens; Rattus norvegicus Aadat (Q64602); Thermus thermophilus lysN (Q72LL6)
   cofactors: Pyridoxal phosphate
441. O2 + 2-Oxoglutarate + Gibberellin A53 <-> CO2 + Succinate + Gibberellin A44 diacid
   With 2-oxoglutarate as one donor, and incorporation of one atom of oxygen into each donor (EC 1.14.11): Triticum aestivum GA20ox1D (O04705)
442. O2 + 2-Oxoglutarate + Pentahydroxyflavanone <-> CO2 + Succinate + (+)-Dihydromyricetin
443. O2 + 2-Oxoglutarate + (6S)-Hydroxyhyoscyamine <-> H2O + CO2 + Succinate + Scopolamine
   hyoscyamine (6S)-dioxygenase (EC 1.14.11.11): Anisodus tanguticus
444. L-Aspartate + 2-Oxoglutarate <-> L-Glutamate + Oxaloacetate
   aspartate transaminase (EC 2.6.1.1): Arabidopsis thaliana ASP5 (P46248), ASP1 (P46643), ASP3 (P46644), ASP2 (P46645), PAT (Q9SIE1); Avena sativa; Bacillus brevis; Bacillus sp. P23034; Escherichia coli aspC (P00509); Homo sapiens GOT1 (P17174); Lupinus albus; Megathyrsus maximus; Methanococcus aeolicus; Mustela vison; Panicum miliaceum pcAAT2 (Q42391), Q42425, pmAAT1 (Q43057), pmAAT3 (Q43305); Petunia hybrida PPA-AT (E9L7A5); Pinus pinaster AAT (Q5F4K8); Rattus norvegicus Got2 (P00507), Got1 (P13221); Rattus rattus Got2 (P00507), Got1 (P13221); Rhizobium meliloti aatB (Q06191); Sus scrofa; Thermus thermophilus aspC (Q56232)
   tyrosine transaminase (EC 2.6.1.5): Trypanosoma cruzi P33447
   aromatic-amino-acid transaminase (EC 2.6.1.57): Bacillus brevis
   branched-chain-amino-acid transaminase (EC 2.6.1.42): Bacillus brevis
   4-aminobutyrate transaminase (EC 2.6.1.19): Escherichia coli gabT (P22256), puuE (P50457)
   2-aminoadipate transaminase (EC 2.6.1.39): Thermus thermophilus lysN (Q72LL6)
   activators (+): L-Glutamine; cis-Aconitate; trans-Aconitate
   inhibitors (-): Fumarate; Glutarate; Isocitrate; L-2-Amino-5-methoxy-5-oxopentanoic acid; L-Cysteate; L-Glutamine; Malate; Maleate; Succinate; trans-Aconitate
   cofactors: Pyridoxal phosphate
445. O2 + 2-Oxoglutarate + Gibberellin A44 diacid <-> H2O + CO2 + Succinate + Gibberellin A19
   With 2-oxoglutarate as one donor, and incorporation of one atom of oxygen into each donor (EC 1.14.11): Triticum aestivum GA20ox1D (O04705)
446. L-Tyrosine + 2-Oxoglutarate <-> L-Glutamate + 3-(4-Hydroxyphenyl)pyruvate
   histidinol-phosphate transaminase (EC 2.6.1.9): Thermotoga maritima hisC (Q9X0D0); Zymomonas mobilis
   tyrosine transaminase (EC 2.6.1.5): Klebsiella pneumoniae tyrB (O85746); Rattus norvegicus Tat (P04694); Thermococcus litoralis OCC_04737 (Q9UWK8), OCC_04335 (Q9UWK9); Trypanosoma cruzi P33447
   branched-chain-amino-acid transaminase (EC 2.6.1.42): Bacillus brevis; Methanococcus aeolicus ilvE (A6UWA0)
   aromatic-amino-acid transaminase (EC 2.6.1.57): Bacillus brevis; Methanococcus aeolicus; Saccharomyces cerevisiae ARO8 (P53090)
   aspartate transaminase (EC 2.6.1.1): Bacillus brevis; Escherichia coli aspC (P00509)
   cofactors: Pyridoxal phosphate
447. O2 + 2-Oxoglutarate + Penicillin N <-> H2O + CO2 + Succinate + Deacetoxycephalosporin C
   deacetoxycephalosporin-C synthase (EC 1.14.20.1): Streptomyces clavuligerus cefE (P18548)
448. Reduced ferredoxin + Biliverdin <-> Oxidized ferredoxin + 15,16-Dihydrobiliverdin
449. Reduced ferredoxin + Biliverdin <-> Oxidized ferredoxin + (3Z)-Phycocyanobilin
450. 3-Dehydroshikimate <-> H2O + 3,4-Dihydroxybenzoate
   3-dehydroshikimate dehydratase (EC 4.2.1.118): Bacillus anthracis asbF (Q81RQ4)
451. H+ + NADPH + O2 + 4-Coumaroylshikimate <-> H2O + NADP+ + 5-O-Caffeoylshikimic acid
   Acting on paired donors with incorporation of molecular oxygen (EC 1.14): Arabidopsis thaliana CYP98A3 (O22203)
452. Phosphoenolpyruvate + Shikimate 3-phosphate <-> Phosphate + 5-O-(1-Carboxyvinyl)-3-phosphoshikimate
   3-phosphoshikimate 1-carboxyvinyltransferase (EC 2.5.1.19): Bacillus subtilis aroA (P20691); Escherichia coli aroA (P0A6D3); Streptococcus pneumoniae aroA (Q9S400)
   activators (+): K+; NH4+; NH4Cl
   inhibitors (-): Glyphosate
453. H+ + NADPH + O2 + Apigenin <-> H2O + NADP+ + Luteolin
454. Coenzyme A + GTP + Succinate <-> Phosphate + GDP + Succinyl-CoA
   succinate---CoA ligase (GDP-forming) (EC 6.2.1.4): Columba livia SUCLG1 (Q9YGD2), SUCLG2 (Q9YI36); Sus scrofa
455. ATP + Coenzyme A + Succinate <-> ADP + Phosphate + Succinyl-CoA
   succinate---CoA ligase (ADP-forming) (EC 6.2.1.5): Columba livia SUCLG1 (Q9YGD2), SUCLA2 (Q9YI37); Escherichia coli; Mycobacterium bovis; Mycobacterium smegmatis; Mycobacterium tuberculosis
456. H+ + NADPH + O2 + Dihydrokaempferol <-> H2O + NADP+ + Taxifolin
457. H+ + NADPH + O2 + Eriodictyol <-> H2O + NADP+ + Pentahydroxyflavanone
458. 3 Malonyl-CoA + Cinnamoyl-CoA <-> 4 Coenzyme A + 4 CO2 + Pinosylvin
   pinosylvin synthase (EC 2.3.1.146): Pinus sylvestris
459. dTDP-4-dehydro-6-deoxy-D-glucose <-> dTDP-4-dehydro-beta-L-rhamnose
   dTDP-4-dehydrorhamnose 3,5-epimerase (EC 5.1.3.13): Amycolatopsis orientalis; Aneurinibacillus thermoaerophilus rmlC (Q93F86); Salmonella typhimurium rfbC (P26394); Streptococcus entericus; Streptococcus suis rmlC (Q8GIQ0)
460. dTDP-4-dehydro-6-deoxy-D-glucose <-> dTDP-3-oxo-6-deoxy-D-glucose
461. (R)-Acetoin <-> (S)-Acetoin
462. Acetate + Succinyl-CoA <-> Acetyl-CoA + Succinate
   succinyl-CoA:acetate CoA-transferase (EC 2.8.3.18): Acetobacter aceti B3EY95
463. ATP + Coenzyme A + Acetate <-> Diphosphate + AMP + Acetyl-CoA
   acetate---CoA ligase (EC 6.2.1.1): Bacillus subtilis acsA (P39062); Escherichia coli acs (P27550), acs (Q8FAY8), acs (Q8X5T5); Methanothermobacter thermautotrophicus; Methanothrix thermoacetophila acsA (A0B8F1); Saccharomyces cerevisiae ACS2 (P52910), ACS1 (Q01574); Salmonella enterica acs (Q8ZKF6)
   propionate---CoA ligase (EC 6.2.1.17): Ralstonia solanacearum prpE (Q8XZ86); Salmonella enterica
   cofactors: Mg2+
464. Dimethylallyl diphosphate + (6aS,11aS)-3,6a,9-Trihydroxypterocarpan <-> Diphosphate + 4-Dimethylallyl-(6aS,11aS)-3,6a,9-trihydroxypterocarpan
465. Morphinone <-> Oripavine
466. Reduced acceptor + Uroporphyrinogen I <-> 6 H+ + Acceptor + Uroporphyrin I
467. 3 O2 + 3 Reduced acceptor + Heme <-> 3 H2O + Fe2+ + Carbon monoxide + 3 Acceptor + Biliverdin
468. O2 + Reduced acceptor + Taxa-4(5),11(12)-diene <-> H2O + Acceptor + Taxa-4(20),11(12)-dien-5alpha-ol
   taxadiene 5alpha-hydroxylase (EC 1.14.14.176): Taxus cuspidata Q5J0E4, T5aOH (Q6WG30)
469. Secologanin + Dopamine <-> H2O + Deacetylisoipecoside
470. ADP + D-Glucose <-> AMP + D-Glucose 6-phosphate
   ADP-specific glucokinase (EC 2.7.1.147): Homo sapiens ADPGK (Q9BRR6); Mus musculus; Pyrococcus horikoshii glkA (O58328)
   inhibitors (-): 8-Bromo-AMP
471. NADP+ + D-Glucose <-> H+ + NADPH + D-Glucono-1,5-lactone
   glucose 1-dehydrogenase (EC 1.1.1.47): Bacillus megaterium gdhI (P39482), gdhII (P39483), gdhIV (P39485); Bos taurus; Mus musculus H6pd (Q8CFX1); Oncorhynchus mykiss; Rattus norvegicus H6pd (D4A7D7); Salmo salar
   D-xylose 1-dehydrogenase (NADP+) (EC 1.1.1.179): Sus scrofa DHDH (Q9TV69)
   trans-1,2-dihydrobenzene-1,2-diol dehydrogenase (EC 1.3.1.20): Canis familiaris DHDH (Q9TV68); Macaca fuscata DHDH (Q7JK39); Oryctolagus cuniculus DHDH (Q9TV70); Sus scrofa DHDH (Q9TV69)
   glucose 1-dehydrogenase (NADP+) (EC 1.1.1.119): Halobacterium volcanii
472. ADP + D-Glucose <-> AMP + Glucose 6-phosphate
   ADP-specific glucokinase (EC 2.7.1.147): Pyrococcus furiosus glkA (Q9V2Z6)
473. ATP + D-Glucose <-> ADP + Glucose 6-phosphate
   hexokinase (EC 2.7.1.1): Bos taurus; Brugia malayi Bm4678 (Q56VN6); Homo sapiens HK1 (P19367); Rattus norvegicus; Saccharomyces cerevisiae; Schistosoma mansoni Q26609; Schizosaccharomyces pombe hxk1 (Q09756); Trypanosoma cruzi HK (Q8ST54)
   glucokinase (EC 2.7.1.2): Homo sapiens GCK (P35557)
   activators (+): Mg2+
   inhibitors (-): 1,5-Anhydroglucitol 6-phosphate; 6-Aminoglucose; AMP; Diphosphate
474. D-Glucose + Acceptor <-> D-Glucono-1,5-lactone + Reduced acceptor
475. ATP + D-Glucose <-> ADP + D-Glucose 6-phosphate
   hexokinase (EC 2.7.1.1): Asterias amurensis; Bacteroides fragilis Q64YW5; Bos taurus HK1 (P27595); Botrytis cinerea hxk (A1Z0M7); Candida albicans HXK1 (Q59RW5); Drosophila melanogaster; Entamoeba histolytica HXK1 (Q27647), HXK2 (Q27648); Gallus gallus; Homo sapiens HK1 (P19367), GCK (P35557), HK2 (P52789), HK3 (P52790); Kluyveromyces lactis RAG5 (P33284); Mus musculus; Nicotiana tabacum HXK2 (Q6Q8A5); Oncorhynchus mykiss HK1 (Q5G1T8); Oryctolagus cuniculus; Pisum sativum; Plasmodium falciparum HK (Q02155); Rana catesbeiana; Rattus norvegicus Hk1 (P05708), Hk2 (P27881), Hk3 (P27926); Saccharomyces cerevisiae HXK1 (P04806), HXK2 (P04807); Salmo salar; Schizosaccharomyces pombe hxk2 (P50521); Solanum chacoense; Solanum tuberosum HXK1 (O64390); Sulfolobus tokodaii ST2354 (Q96Y14); Sus scrofa; Thermoproteus tenax hxk (Q7ZAH1); Trypanosoma brucei Tb10.70.5800 (Q38C41), HK (Q95PL2); Trypanosoma cruzi Tc00.1047053508951.20 (Q4D3P5), Tc00.1047053510121.20 (Q4DQ27), HK (Q8ST54)
   glucokinase (EC 2.7.1.2): Acer pseudoplatanus; Aeropyrum pernix glk (Q9YA47); Botrytis cinerea glk (A1Z0M6); Escherichia coli glk (P0A6V8); Homo sapiens GCK (P35557); Lactococcus lactis subsp. lactis glk (Q9CE25); Lysinibacillus sphaericus glck (A0SZU9); Mus musculus; Mycobacterium tuberculosis ppgK (A5U654); Oncorhynchus mykiss GK (O93314); Pisum sativum; Rattus norvegicus Gck (P17712); Saccharomyces cerevisiae GLK1 (P17709); Saccharum officinarum; Salmo salar; Streptococcus pyogenes
   N-acetylglucosamine kinase (EC 2.7.1.59): Escherichia coli nagK (P75959)
   N-acylmannosamine kinase (EC 2.7.1.60): Escherichia coli nanK (P45425)
   fructokinase (EC 2.7.1.4): Escherichia coli mak (P23917)
   allose kinase (EC 2.7.1.55): Escherichia coli alsK (P32718)
   activators (+): 5-({3-isopropoxy-5-[2-(3-thienyl)ethoxy]benzoyl}amino)-1,3,4-thiadiazole-2-carboxylic acid; 6-[(3isobutoxy-5-isopropoxybenzoyl)amino]nicotinic acid; Sorbitol
   inhibitors (-): (3-Bromo-phenyl)-aminomethylene-1,1-bisphosphonate; (9-Ethyl-9H-3-carbazolyl)-aminomethylene-1,1-biphosphonate; 1,5-Anhydro-D-glucitol 6-phosphate; 1,5-Anhydroglucitol 6-phosphate; 2,3-Bisphosphoglycerate; 2-(Pyridin-4-yl)-1-hydroxyethane-1,1-bisphosphonate; 2-Deoxy-D-glucose; 2-Phospho-D-glycerate; ADP; AMP; ATP4-; D-Fructose; D-Fructose 6-phosphate; D-Galactose; D-Glucosamine; D-Glucose 1,6-bisphosphate; D-Lyxose; D-Mannose; D-Xylose; Diphosphate; Fructose 1,6-bisphosphate; Fructose 6-phosphate; Geigerinin; Glycerate 3-phosphate; Glycerone phosphate; Mg2+; N-Acetyl-D-glucosamine; N-Acetylglucosamine; Phosphate; Phosphoenolpyruvate; Reduced glutathione; Stearate; Trehalose 6-phosphate; alpha,beta-Methylene ADP; alpha-D-Mannoheptulopyranose
   cofactors: Magnesium chloride; Mg2+
476. Strictosidine aglycone <-> Dialdehyde
477. 3 H+ + 3 NADPH + 3 O2 + Obtusifoliol <-> 4 H2O + 3 NADP+ + Formate + 4alpha-Methyl-5alpha-ergosta-8,14,24(28)-trien-3beta-ol
   sterol 14alpha-demethylase (EC 1.14.14.154): Aspergillus fumigatus cyp51B (E9QY26)
478. H2O + 5,10-Methylenetetrahydrofolate + alpha-Ketovaline <-> 5,6,7,8-Tetrahydrofolate + 2-Dehydropantoate
   3-methyl-2-oxobutanoate hydroxymethyltransferase (EC 2.1.2.11): Escherichia coli panB (P31057)
479. LL-2,6-Diaminoheptanedioate <-> meso-2,6-Diaminoheptanedioate
   diaminopimelate epimerase (EC 5.1.1.7): Escherichia coli dapF (P0A6K1); Mycobacterium tuberculosis dapF (P9WP19); Thermotoga maritima dapF (Q9X1L0)
480. 2 H2O + NADP+ + (S)-Cheilanthifoline <-> H+ + NADPH + O2 + (S)-Scoulerine
481. H+ + NADPH + O2 + (S)-N-Methylcoclaurine <-> H2O + NADP+ + 3'-Hydroxy-N-methyl-(S)-coclaurine
   N-methylcoclaurine 3'-monooxygenase (EC 1.14.14.102): Eschscholzia californica CYP80B1 (O64899)
482. 2 H2O + NADP+ + Salutaridine <-> H+ + NADPH + O2 + (R)-Reticuline
483. H+ + NADPH + O2 + Deoxyloganin <-> H2O + NADP+ + Loganin
484. S-Adenosyl-L-methionine + L-Homocysteine <-> L-Methionine + S-Adenosyl-L-homocysteine
   homocysteine S-methyltransferase (EC 2.1.1.10): Arabidopsis thaliana HMT-2 (Q9M1W4), HMT-1 (Q9SDL7); Escherichia coli mmuM (Q47690)
485. S-Adenosyl-L-methionine + (S)-Reticuline <-> S-Adenosyl-L-homocysteine + Laudanine
   Methyltransferases (EC 2.1.1): Papaver somniferum 7OMT (Q6WUC2)
486. S-Adenosyl-L-methionine + TRIBOA glucoside <-> S-Adenosyl-L-homocysteine + DIMBOA glucoside
   2,4,7-trihydroxy-1,4-benzoxazin-3-one-glucoside 7-O-methyltransferase (EC 2.1.1.241): Zea mays BX7 (B1P123)
487. S-Adenosyl-L-methionine + Theobromine <-> S-Adenosyl-L-homocysteine + Caffeine
   caffeine synthase (EC 2.1.1.160): Camellia sinensis; Coffea arabica
488. S-Adenosyl-L-methionine + Xanthosine <-> S-Adenosyl-L-homocysteine + 7-Methylxanthosine
   7-methylxanthosine synthase (EC 2.1.1.158): Coffea arabica XMT1 (Q9AVK0)
489. S-Adenosyl-L-methionine + Caffeoyl-CoA <-> S-Adenosyl-L-homocysteine + Feruloyl-CoA
   tricin synthase (EC 2.1.1.175): Oryza sativa ROMT-17 (Q7F8T6), ROMT-15 (Q9XGP7)
   caffeoyl-CoA O-methyltransferase (EC 2.1.1.104): Triticum aestivum OMT2 (Q38J50)
490. S-Adenosyl-L-methionine + Loganate <-> S-Adenosyl-L-homocysteine + Loganin
   loganate O-methyltransferase (EC 2.1.1.50): Catharanthus roseus LAMT (B2KPR3)
491. S-Adenosyl-L-methionine + (S)-Norcoclaurine <-> S-Adenosyl-L-homocysteine + (S)-Coclaurine
492. S-Adenosyl-L-methionine + (S)-Norlaudanosoline <-> S-Adenosyl-L-homocysteine + (S)-6-O-Methylnorlaudanosoline
493. 2 S-Adenosyl-L-methionine + dTDP-3-amino-3,4,6-trideoxy-D-glucose <-> 2 S-Adenosyl-L-homocysteine + dTDP-D-desosamine
494. 2 S-Adenosyl-L-methionine + dTDP-3-amino-3,6-dideoxy-D-glucose <-> 2 H+ + 2 S-Adenosyl-L-homocysteine + dTDP-D-mycaminose
495. S-Adenosyl-L-methionine + 5-Hydroxyconiferyl alcohol <-> S-Adenosyl-L-homocysteine + Sinapyl alcohol
   caffeate O-methyltransferase (EC 2.1.1.68): Triticum aestivum OMT2 (Q38J50)
496. S-Adenosyl-L-methionine + 5-Hydroxyferuloyl-CoA <-> S-Adenosyl-L-homocysteine + Sinapoyl-CoA
   caffeoyl-CoA O-methyltransferase (EC 2.1.1.104): Triticum aestivum OMT2 (Q38J50)
497. S-Adenosyl-L-methionine + Aklanonic acid <-> H+ + S-Adenosyl-L-homocysteine + Aklanonic acid methyl ester
498. S-Adenosyl-L-methionine + Laricitrin <-> S-Adenosyl-L-homocysteine + Syringetin
499. S-Adenosyl-L-methionine + 5,8,13,13a-Tetrahydrocolumbamine <-> S-Adenosyl-L-homocysteine + Tetrahydropalmatine
   tetrahydrocolumbamine 2-O-methyltransferase (EC 2.1.1.89): Coptis japonica Q8H9A8
500. S-Adenosyl-L-methionine + Secologanate <-> S-Adenosyl-L-homocysteine + Secologanin
501. S-Adenosyl-L-methionine + 3',4',5,7-Tetrahydroxy-3-methoxyflavone <-> S-Adenosyl-L-homocysteine + 3',4',5-Trihydroxy-3,7-dimethoxyflavone
502. S-Adenosyl-L-methionine + Caffeic aldehyde <-> S-Adenosyl-L-homocysteine + Coniferaldehyde
   caffeate O-methyltransferase (EC 2.1.1.68): Triticum aestivum OMT2 (Q38J50)
503. S-Adenosyl-L-methionine + 5-Hydroxyconiferaldehyde <-> S-Adenosyl-L-homocysteine + Sinapoyl aldehyde
   caffeate O-methyltransferase (EC 2.1.1.68): Triticum aestivum OMT2 (Q38J50)
504. S-Adenosyl-L-methionine <-> 5'-Deoxy-5'-(methylthio)adenosine + 1-Aminocyclopropane-1-carboxylate
   1-aminocyclopropane-1-carboxylate synthase (EC 4.4.1.14): Arabidopsis thaliana ACS2 (Q06402), ACS5 (Q37001), ACS4 (Q43309), ACS9 (Q9M2Y8), ACS11 (Q9S9U6), ACS6 (Q9SAR0), ACS7 (Q9STR4), ACS8 (Q9T065); Malus domestica ACS-1 (P37821); Pichia pastoris; Vigna radiata ACS5 (Q01912)
   inhibitors (-): Aminoethoxyvinylglycine; Sinefungin
   cofactors: Pyridoxal phosphate
505. S-Adenosyl-L-methionine + Putrescine <-> S-Adenosyl-L-homocysteine + N-Methylputrescine
   putrescine N-methyltransferase (EC 2.1.1.53): Calystegia sepium; Datura innoxia; Datura stramonium PMT (Q70EW6); Hyoscyamus niger HnPMT (Q9XJ41); Physalis divaricata; Solanum dulcamara pmt (B1VK31); Solanum lycopersicum pmt (Q2KTH4)
506. S-Adenosyl-L-methionine + 16-Hydroxytabersonine <-> H+ + S-Adenosyl-L-homocysteine + 16-Methoxytabersonine
507. S-Adenosyl-L-methionine + N-Acetyl-O-demethylpuromycin <-> S-Adenosyl-L-homocysteine + N-Acetylpuromycin
508. S-Adenosyl-L-methionine + Demethylmacrocin <-> S-Adenosyl-L-homocysteine + Macrocin
509. S-Adenosyl-L-methionine + N-Acetylserotonin <-> S-Adenosyl-L-homocysteine + Melatonin
   acetylserotonin O-methyltransferase (EC 2.1.1.4): Oryza sativa
510. 2 S-Adenosyl-L-methionine + Coproporphyrinogen III <-> 2 L-Methionine + 2 CO2 + 2 5'-Deoxyadenosine + Protoporphyrinogen IX
511. Phosphate + Diphosphate + S-Adenosyl-L-methionine <-> ATP + H2O + L-Methionine
   methionine adenosyltransferase (EC 2.5.1.6): Bacillus subtilis metK (P54419); Escherichia coli metK (P0A817); Mammalia; Rattus norvegicus Mat2a (P18298)
   activators (+): Cs+; K+; Li+; Mg2+; NH4+; Na+; TI+
   inhibitors (-): Adenylyl imidodiphosphate; S-Carbamylcysteine; Triphosphate
   cofactors: Mg2+
512. S-Adenosyl-L-methionine + Myricetin <-> S-Adenosyl-L-homocysteine + Laricitrin
   flavonoid 3',5'-methyltransferase (EC 2.1.1.267): Vitis vinifera FAOMT (C7AE94)
   quercetin 3-O-methyltransferase (EC 2.1.1.76): Serratula tinctoria
   tricetin 3',4',5'-O-trimethyltransferase (EC 2.1.1.169): Triticum aestivum OMT2 (Q38J50)
   tricin synthase (EC 2.1.1.175): Oryza sativa ROMT-17 (Q7F8T6), ROMT-15 (Q9XGP7)
513. S-Adenosyl-L-methionine + Magnesium protoporphyrin <-> S-Adenosyl-L-homocysteine + Magnesium protoporphyrin monomethyl ester
   magnesium protoporphyrin IX methyltransferase (EC 2.1.1.11): Synechocystis sp. chlM (Q55467)
514. S-Adenosyl-L-methionine + (S)-Scoulerine <-> S-Adenosyl-L-homocysteine + 5,8,13,13a-Tetrahydrocolumbamine
   (S)-scoulerine 9-O-methyltransferase (EC 2.1.1.117): Coptis japonica Q8H9A8
515. S-Adenosyl-L-methionine + (S)-Norreticuline <-> S-Adenosyl-L-homocysteine + (S)-Reticuline
516. S-Adenosyl-L-methionine + N-Acetyl-N6,O-didemethylpuromycin-5'-phosphate <-> S-Adenosyl-L-homocysteine + N-Acetyl-O-demethylpuromycin-5'-phosphate
517. S-Adenosyl-L-methionine + 5-Hydroxyferulate <-> S-Adenosyl-L-homocysteine + Sinapate
   tricetin 3',4',5'-O-trimethyltransferase (EC 2.1.1.169): Triticum aestivum OMT2 (Q38J50)
518. S-Adenosyl-L-methionine + (R)-Reticuline <-> S-Adenosyl-L-homocysteine + Laudanine
   Methyltransferases (EC 2.1.1): Papaver somniferum 7OMT (Q6WUC2)
519. S-Adenosyl-L-methionine + Genistein <-> S-Adenosyl-L-homocysteine + Biochanin A
520. S-Adenosyl-L-methionine + Columbamine <-> S-Adenosyl-L-homocysteine + Palmatine
   columbamine O-methyltransferase (EC 2.1.1.118): Coptis japonica Q8H9A8
521. S-Adenosyl-L-methionine + (S)-Norlaudanosoline <-> S-Adenosyl-L-homocysteine + 6-O-Methylnorlaudanosoline
   (RS)-norcoclaurine 6-O-methyltransferase (EC 2.1.1.128): Argemone platyceras; Mus musculus
522. S-Adenosyl-L-methionine + Phosphatidyl-N-dimethylethanolamine <-> S-Adenosyl-L-homocysteine + Phosphatidylcholine
   phosphatidyl-N-methylethanolamine N-methyltransferase (EC 2.1.1.71): Rattus norvegicus
523. S-Adenosyl-L-methionine + Quercetin <-> S-Adenosyl-L-homocysteine + 3',4',5,7-Tetrahydroxy-3-methoxyflavone
   quercetin 3-O-methyltransferase (EC 2.1.1.76): Serratula tinctoria
524. S-Adenosyl-L-methionine + Daidzein <-> S-Adenosyl-L-homocysteine + Formononetin
525. S-Adenosyl-L-methionine + 3',4',5-Trihydroxy-3,7-dimethoxyflavone <-> S-Adenosyl-L-homocysteine + 3',5-Dihydroxy-3,4',7-trimethoxyflavone
526. S-Adenosyl-L-methionine + Caffeyl alcohol <-> S-Adenosyl-L-homocysteine + Coniferyl alcohol
   caffeate O-methyltransferase (EC 2.1.1.68): Triticum aestivum OMT2 (Q38J50)
527. S-Adenosyl-L-methionine + Phosphatidyl-N-methylethanolamine <-> S-Adenosyl-L-homocysteine + Phosphatidyl-N-dimethylethanolamine
   phosphatidyl-N-methylethanolamine N-methyltransferase (EC 2.1.1.71): Rattus norvegicus
   phosphoethanolamine N-methyltransferase (EC 2.1.1.103): Caenorhabditis elegans pmt-2 (Q22993)
528. S-Adenosyl-L-methionine + Desmethyldescarbamoylnovobiocin <-> S-Adenosyl-L-homocysteine + Descarbamoylnovobiocin
529. 10 H+ + 11 NADPH + S-Adenosyl-L-methionine + Acetyl-CoA + 8 Malonyl-CoA <-> 6 H2O + 11 NADP+ + 9 Coenzyme A + 8 CO2 + S-Adenosyl-L-homocysteine + Dihydromonacolin L
530. 2 S-Adenosyl-L-methionine + Uroporphyrinogen III <-> 2 S-Adenosyl-L-homocysteine + Precorrin 2
   uroporphyrinogen-III C-methyltransferase (EC 2.1.1.107): Methanobacterium ivanovii cobA (P29564)
531. S-Adenosyl-L-methionine + L-Olivosyl-oleandolide <-> S-Adenosyl-L-homocysteine + L-Oleandrosyl-oleandolide
532. S-Adenosyl-L-methionine + Norajmaline <-> S-Adenosyl-L-homocysteine + Ajmaline
533. S-Adenosyl-L-methionine + Cycloartenol <-> S-Adenosyl-L-homocysteine + 24-Methylenecycloartanol
   sterol 24-C-methyltransferase (EC 2.1.1.41): Glycine max Q43445
   cycloartenol 24-C-methyltransferase (EC 2.1.1.142): Glycine max Q43445
   inhibitors (-): 24beta-Methylcycloartanol; 25-Azacycloartanol; Cyclobranol; Cyclolaudenol; Sitosterol
534. S-Adenosyl-L-methionine + Macrocin <-> S-Adenosyl-L-homocysteine + Tylosin
535. S-Adenosyl-L-methionine + Sterigmatocystin <-> S-Adenosyl-L-homocysteine + 7-O-Methylsterigmatocystin
536. ATP + 4-(Cytidine 5'-diphospho)-2-C-methyl-D-erythritol <-> ADP + 2-Phospho-4-(cytidine 5'-diphospho)-2-C-methyl-D-erythritol
537. H2O + CDP-1,2-diacylglycerol <-> CMP + 1,2-Diacyl-sn-glycerol 3-phosphate
538. CDP-1,2-diacylglycerol + Choline <-> CMP + Phosphatidylcholine
539. L-Serine + CDP-1,2-diacylglycerol <-> CMP + Phosphatidylserine
540. H+ + NADPH + O2 + Taxifolin <-> H2O + NADP+ + (+)-Dihydromyricetin
541. H2O + Polyneuridine aldehyde <-> Methanol + CO2 + 16-Epivellosimine
542. NADP+ + 1,2-Dihydrovomilenine <-> H+ + NADPH + Vomilenine
543. Megalomicin A <-> Megalomicin B
544. Megalomicin A <-> Megalomicin C2
545. Megalomicin A <-> Megalomicin C1
546. Malonyl-CoA + Cyanidin 3-O-(6-O-p-coumaroyl)glucoside-5-O-glucoside <-> Coenzyme A + Malonylshisonin
   anthocyanin 5-O-glucoside 6'''-O-malonyltransferase (EC 2.3.1.172): Salvia splendens 5MAT1 (Q8W1W9)
547. dTDP-3-amino-2,3,6-trideoxy-C-methyl-D-erythro-hexopyranos-4-ulose <-> dTDP-L-4-oxovancosamine
548. Nogalonic acid methyl ester <-> Auraviketone
549. Pyruvate + 2-Oxobutyrate <-> CO2 + (S)-2-Aceto-2-hydroxybutanoate
   acetolactate synthase (EC 2.2.1.6): Escherichia coli ilvM (P0ADG1), ilvG (P0DP90)
550. Pyruvate + L-Tyrosine <-> L-Alanine + 3-(4-Hydroxyphenyl)pyruvate
   alanine---oxo-acid transaminase (EC 2.6.1.12): Trypanosoma cruzi P33447
   tyrosine transaminase (EC 2.6.1.5): Klebsiella pneumoniae tyrB (O85746)
   aromatic-amino-acid transaminase (EC 2.6.1.57): Saccharomyces cerevisiae ARO9 (P38840)
   cofactors: Pyridoxal phosphate
551. Pyruvate + ATP + H2O <-> Phosphoenolpyruvate + Phosphate + AMP
   pyruvate kinase (EC 2.7.1.40): Oncorhynchus mykiss PK (Q98TA0)
   pyruvate, water dikinase (EC 2.7.9.2): Escherichia coli ppsA (P23538); Pyrococcus furiosus ppsA (P42850)
   cofactors: Mg2+; Mn2+
552. Pyruvate + ATP <-> Phosphoenolpyruvate + ADP
   pyruvate kinase (EC 2.7.1.40): Amycolatopsis methanolica A0A076MW80; Arabidopsis thaliana PKP3 (Q93Z53), PKP2 (Q9FLW9), PKP1 (Q9LIK0); Bos taurus PKM (B3IVN4), PKLR (Q1JPG7); Brassica napus; Canis familiaris; Chlamydia trachomatis pyk (B0B7Q0); Columba livia; Coprinopsis lagopus; Corynebacterium glutamicum pyk (Q46078); Cupriavidus necator; Escherichia coli pykF (P0AD61); Homo sapiens PKM (P14618), PKLR (P30613); Lactococcus lactis subsp. cremoris pyk (A2RKA3); Lactococcus lactis subsp. lactis pyk (Q07637); Mucor rouxii; Mus musculus Pkm (P52480), Pklr (P53657); Mustela vison; Oryctolagus cuniculus PKM (P11974); Plasmodium falciparum; Rattus norvegicus Pklr (B1WBN9), Pkm (P11980), Pklr (P12928); Ricinus communis Q43117; Saccharomyces cerevisiae CDC19 (P00549), PCK1 (P10963), PYK2 (P52489); Saccharomyces pastorianus; Schistosoma mansoni; Spinacia oleracea; Streptococcus mutans; Streptococcus sanguis; Synechococcus elongatus; Toxoplasma gondii; Trachemys scripta; Trichomonas vaginalis TVAG_015950 (A2DP65), TVAG_373720 (A2FQR3); Trypanosoma brucei PYK1 (P30615), PYK2 (P30616); Trypanosoma cruzi; Ustilago maydis UMAG_00157 (A0A0D1E735); Zapus hudsonius; Zymomonas mobilis ZMO0152 (Q5NR78)
   activators (+): 2,3-Bisphosphoglycerate; 2-(2-Cyanoethenyl)-3-(1-pyrrolyl)-4,6-dimethylthieno[2,3-b]pyridine; 2-Deoxy-D-glucose 6-phosphate; 2-Deoxy-D-ribose 5-phosphate; 2-Hydroxy-5-(pyrimidine-4-yl)-6-[4-(trifluoromethyl)phenyl]-3-pyridinecarbonitrile; 5-Phospho-alpha-D-ribose 1-diphosphate; 6-Phosphogluconate; AMP; Aspartate; Citrate; Co2+; D-Arabinose 5-phosphate; D-Erythrose 4-phosphate; D-Fructose 1,6-bisphosphate; D-Fructose 6-phosphate; D-Galactose 6-phosphate; D-Glucosamine 6-phosphate; D-Glucose 6-phosphate; D-Mannose 6-phosphate; D-Ribose 1,5-bisphosphate; D-Ribose 5-phosphate; D-Ribulose 5-phosphate; D-Sedoheptulose 1,7-bisphosphate; D-Sedoheptulose 7-phosphate; D-Tagatose 1,6-bisphosphate; D-Tagatose 6-phosphate; D-Xylulose 5-phosphate; FDP; Fructose 1,6-bisphosphate; Fructose 1-phosphate; Fructose 2,6-bisphosphate; Fructose 6-phosphate; Glucose 1,6-bisphosphate; Glucose 1-phosphate; Glucose 6-phosphate; Glyceraldehyde 3-phosphate; Glycerate 3-phosphate; Glycerone phosphate; L-Aspartate; Mg2+; Mn2+; Phosphate; Ribose 5-phosphate; Ribulose 1,5-bisphosphate; alpha-Glycerol phosphate
   inhibitors (-): (E)-3-Cyanophosphoenolpyruvate; (E)-Phosphoenol-2-ketobutyrate; (Z)-Phosphoenol-2-ketobutyrate; 1-Hydroxycyclopropane carboxylic acid; 2,3-Bisphosphoglycerate; 2-Oxoglutarate; 2-Phospho-D-glycerate; 2-Phosphoglycolate; 3'-Isopropyl-3,5-diiodo-L-thyronine; 3,3'5-Triiodothyropropionic acid; AMP; Alanine; Ba2+; Ca2+; Chloroquine; Citrate; CrATP; Cu2+; D-Phospholactate; Diphosphate; Fructose 1,6-bisphosphate; GTP; Glutamate; Glycerate 3-phosphate; Hycanthone; Isocitrate; L-Alanine; L-Glutamate; L-Phenylalanine; L-Phospholactate; L-Thyroxine; Malate; Maleate; Mg2+; NaCl; Ni2+; Oxalate; Phenethylbiguanide; Phenylalanine; Phosphate; Potassium sulfate; Quercetin; Rutin; Triiodothyronine; Tromethamine; Zn2+
   cofactors: Co2+; Fructose 1,6-bisphosphate; Glucose 6-phosphate; K+; Mg2+; Mn2+; NH4+
553. Pyruvate + L-Phenylalanine <-> L-Alanine + Phenylpyruvate
   aromatic-amino-acid transaminase (EC 2.6.1.57): Bacillus brevis; Saccharomyces cerevisiae ARO9 (P38840)
   cofactors: Pyridoxal phosphate